Organism: Homo sapiens
Modification: phosphorylation

Substrates and sites (the sources may list a subunit or partner of the modifying enzyme):
- ARHGEF2: Ser151 [PhosphoSite, RLIMS-P, SIGNOR, Sparser; PMID 29089450]
- CDC25B: Ser323 [REACH, SIGNOR, Sparser; PMID 11790561, 35017636]
- CDC25C: Ser216 [HPRD, KEA, PhosphoSite, REACH, SIGNOR, Sparser, phosphoELM; PMID 10557092, 11333986, 11551930, 20068231, 9278512, 9543386, 10681541, 10744722, 12941695, 15150265, 15629715, 15791647, 9278511, 9836640, 10786669, 11741534, 16356754, 17097061, 35017636]
- FEZ1: Ser58 [PhosphoSite]
- HDAC7: Ser194 [HPRD, PhosphoSite, phosphoELM]
- KSR1: Ser406 [REACH, SIGNOR, Sparser; PMID 11741534, 12932339, 16757328, 19766101, 22206009, 24095280, 24525234, 28333549, 29026529]
- MAP4: Ser941 [HPRD, PhosphoSite, phosphoELM]; Ser1073 [HPRD, PhosphoSite, phosphoELM]
- [this protein]: Ser598 [HPRD, PhosphoSite]; Ser601 [HPRD, PhosphoSite, phosphoELM]; Thr602 [PhosphoSite]; Ser606 [PhosphoSite]; Thr625 [KEA; PMID 15319445]; Ser629 [KEA; PMID 15319445]
- MEF2C: Ser222 [PhosphoSite, Sparser; PMID 29431698]
- PPP1R2: Ser72 [PhosphoSite]
- TNK1: Ser502 [PhosphoSite, SIGNOR; PMID 34504101]

Enzyme: MARK3
Protein name: MAP/microtubule affinity-regulating kinase 3